OptFlux repository model AraGEM: Aspartate transport
Organism: Arabidopsis thaliana
1 reaction.

- L-Aspartate_c [cytosol] <-> L-Aspartate_ext [external]. Ex8, no gene assigned. Closed in the default model.